GMP biosynthesis via salvage pathway in Lactococcus lactis subsp. lactis (strain IL1403) (Streptococcus lactis)

Class: Purine metabolism

Sub-pathway: GMP from guanine
Step 1 of 1: Hypoxanthine-guanine phosphoribosyltransferase, gene hpt (LL0020), UniProt Q02522, EC 2.4.2.8
  hypoxanthine + 5-phospho-alpha-D-ribose 1-diphosphate => IMP + diphosphate [RHEA:17973]
  guanine + 5-phospho-alpha-D-ribose 1-diphosphate => GMP + diphosphate [RHEA:25424]
  Cofactors: Mg(2+)
  Location: Cytoplasm
  Evidence for the pathway: by similarity
